MNXR142888: Exchange of Lactose-6P

Reaction: lactose 6-phosphate (MNXM1106813) [side 1] = lactose 6-phosphate (MNXM1106813) [side 2]
Mass and charge balanced. Transport between compartments.
Compounds:
- lactose 6-phosphate (MNXM1106813; chebi:79080), C12H21O14P, charge -2, SMILES O=P([O-])([O-])OC[C@H]1O[C@@H](O[C@H]2[C@H](O)[C@@H](O)C(O)O[C@@H]2CO)[C@H](O)[C@@H](O)[C@H]1O

The same reaction in each source database:
- BiGG EX_HC01441_e (Exchange of Lactose-6P): Lactose-6P [model boundary] = Lactose-6P [extracellular]
